Caption: Proposed mechanisms of the pro-apoptotic effect on human GC AGS and BGC-823 cells induced by pholidonone. Increasing expression of Ero1-Lα, PDI, and calnexin was observed, suggesting that malfolded proteins were accumulated in the ER after pholidonone administration, causing ER stress and provoking the unfolded protein response to activate the signaling cascade that triggers apoptosis (A); Pholidonone might trigger cell apoptosis through upregulating IRE1α and subsequently activating Caspase-3 signaling via JNK (B); Pholidonone might exert its pro-apoptotic effect through the activation of CHOP via PERK signaling pathway, which subsequently leads to the upregulation of Caspase-3, eventually triggering apoptosis (C).
Paper: Pholidonone, an active stilbene derivative from Pholidota cantonensis, exhibits pro-apoptotic effect via induction of endoplasmic reticulum stress in human gastric cancer. Liang Liu, et al. Food Nutr Res. 2019;63:10.29219/fnr.v63.3553. PMC6744839, F5
Pathway figure: Proposed mechanisms of the pro-apoptotic effect on human GC AGS and BGC-823 cells induced by pholidonone
